Reaction class: C1c-C5a:*-*:C3b+C8y+O1a-C3b+C8y+O5a
KEGG reaction class RC03421 (atom-type changes at the reaction centre, the different atoms and the matched atoms)

## Substrate-product pairs
* Mandelonitrile / Benzoyl cyanide

## Reactions
* Mandelonitrile + Oxygen <=> Benzoyl cyanide + Hydrogen peroxide (R11380)
